(-)-8-Demethylmaritidine (cpd08960) in ModelSEED biochemistry

formula C16H20NO3, charge 1, mass 273.0; SMILES COc1cc2c(cc1O)C[NH+]1CC[C@@]23C=C[C@@H](O)C[C@H]13; InChIKey TZTBAJFJEZRQCV-RLCCDNCMSA-O

Synonyms: (10bR, 4aS)-normaritidine; Normaritidine

KEGG C12180; MetaCyc CPD-19446

Consumed in:
- (-)-8-Demethylmaritidine + Acceptor <=> Donor-H2 + (4aS,10bR)-noroxomaritidine (rxn42763)
- O2 + (-)-8-Demethylmaritidine + Reduced flavin <=> 2 H2O + H+ + Vittatine + Flavin (rxn45496)